Pathway figure: Mathematical model of the cell signaling pathway based on the extended Boolean network model with a stochastic process
Paper: Mathematical model of the cell signaling pathway based on the extended Boolean network model with a stochastic process. Minsoo Kim, et al. BMC Bioinformatics. 2022;23:515. PMC9710037, F2
Possible Homo sapiens genes, matched automatically to the figure's text: EGFR, ERBB2, GRB2

Caption: Schematic illustration of the simplified MAPK signaling pathway. Phenotype indicates one of the cell phenotypes regulated by ERK, such as cell proliferation, migration, and anti-apoptosis activity. The blue line represents the weight of protein–protein interactions
